Relations of Homo sapiens EGLN2 in PathBank, through Pathway Commons
Pathway Commons derived these pairs by rule from the database's reactions. Any PMIDs belong to those reactions, and may not test the pair.

EGLN2 catalyses a step that follows the step catalysed by ABAT; GOT2; GPT; GPT2; TAT.